A pathway in Homo sapiens.

Interactions:
- (NFkB (NFKB1), TGFbeta (TGFB1)) inhibits MIR29A
- (RAS (RASGRF1), AKT1, AKT2, STAT3) leads to hsa-mir-21 (MIR21)
- Calcineurin (PPP3R1) inhibits hsa-mir-133b (MIR133B)
- (NFkB (NFKB1), AKT1) inhibits (hsa-mir-125b-2 (MIR125B2), hsa-mir-125b-1 (MIR125B1))
- MEF-2 (MYEF2) leads to (MIR1-2, hsa-mir-1-1 (MIR1-1))

Genes and proteins (15): MIR21, MIR125B2, NFKB1, MIR125B1, RASGRF1, MIR1-2, AKT1, PPP3R1, MIR133B, MIR29A, MIR1-1, TGFB1, MYEF2, AKT2, STAT3

Pathway name: Transcription factors regulate miRNAs related to cardiac hypertrophy
Organism: Homo sapiens. WikiPathways WP1559.
Classified as: hypertrophic cardiomyopathy pathway; cardiac muscle cell

Transcription Factors that possibly regulate the expression of microRNAs related to cardiac hypertrophy.
Interactions found by using TransMir. MicroRNAs are represented by a purple color and a rounded rectangle.
Proteins on this pathway have targeted assays available via the CPTAC Assay Portal.